MLPS (cpd25978) in ModelSEED biochemistry

formula C205H344N2O122P4, charge -12; SMILES CCCCCCCCCCCCCC(=O)O[C@H](CCCCCCCCCCC)CC(=O)O[C@@H]1[C@@H](NC(=O)C[C@@H](CCCCCCCCCCC)OC(=O)CCCCCCCCCCC)[C@H](OC[C@H]2O[C@H](OP(=O)([O-])[O-])[C@H](NC(=O)C[C@H](O)CCCCCCCCCCC)[C@@H](OC(=O)C[C@H](O)CCCCCCCCCCC)[C@@H]2O)O[C@H](CO[C@]2(C(=O)[O-])C[C@@H](O[C@]3(C(=O)[O-])C[C@@H](O)[C@@H](O)[C@@H]([C@H](O)CO)O3)[C@@H](O[C@H]3O[C@H]([C@@H](O)CO)[C@@H](OP(=O)([O-])[O-])[C@H](O[C@@H]4O[C@H]([C@H](O)CO[C@H]5O[C@H]([C@@H](O)CO)[C@@H](O)[C@H](O)[C@@H]5O)[C@@H](OP(=O)([O-])[O-])[C@H](O[C@H]5O[C@H](CO[C@H]6O[C@H](CO)[C@H](O)[C@H](O)[C@H]6O)[C@@H](O)[C@H](O[C@H]6O[C@H](CO)[C@@H](O)[C@H](O)[C@H]6O[C@H]6O[C@H](CO[C@H]7O[C@H]([C@@H](O)CO[C@@H]8O[C@H](CO)[C@@H](O)[C@H](O[C@@H]9O[C@@H](C)[C@@H](O[C@@H]%10O[C@@H](C)[C@@H](O)[C@@H](O[C@H]%11O[C@H](CO)[C@H](O)[C@H](O[C@@H]%12O[C@H](C(=O)[O-])[C@@H](O[C@H]%13O[C@@H]%14CO[C@@](C)(C(=O)[O-])O[C@@H]%14[C@H](O)[C@H]%13O)[C@H](O)[C@H]%12O)[C@H]%11OC(C)=O)[C@@H]%10O)[C@@H](OC(C)=O)[C@@H]9O)[C@H]8O)[C@@H](O)[C@H](O)[C@@H]7O)[C@@H](O)[C@H](O)[C@H]6O)[C@H]5O)[C@@H]4O)[C@@H]3O)[C@@H]([C@H](O)CO)O2)[C@H]1OP(=O)([O-])[O-]; InChIKey NEIQYSKPBDQVES-AAOPLQNHSA-B

Synonyms: E. coli M-antigen-core oligosaccharide-lipid A; E. coli MLPS; CPD0-1101

MetaCyc CPD0-1101

Formed in:
- colanic acid + lipid A-core <=> MLPS (rxn26303)
- 4,6-pyruvyl-alpha-D-galactosyl-(1->4)-beta-D-glucoronosyl-(1->3)-2-O-acetyl-alpha-D-galactosyl-(1->3)-alpha-L-fucosyl-(1->4)-2,3-di-O-acetyl-alpha-L-fucosyl-(1->3)-beta-D-glucosyl-diphosphoundecaprenol + core oligosaccharide-lipid A (E. coli K-12 core type) (no GlcNAc) <=> Bactoprenyl diphosphate + MLPS (rxn43786)
- core oligosaccharide-lipid A (E. coli K-12 core type) (no GlcNAc) + 4,6-pyr-alpha-D-Gal-(1->4)-beta-D-GlcA-(1->3)-2-O-Ac-alpha-D-Gal-(1->3)-alpha-L-Fuc-(1->4)-3-O-Ac-alpha-L-Fuc-(1->3)-alpha-D-Glc-PP-Und => H+ + Bactoprenyl diphosphate + MLPS (rxn57061)